Organism: Homo sapiens

Regulation collected from pathway and interaction resources:
1. AGO2 (Protein argonaute-2) regulates transcription of [this gene product] [TransmiR; PMID 22849433]
2. DNMT1 (DNA (cytosine-5)-methyltransferase 1) represses transcription of [this gene product] [TransmiR; PMID 24332177]
3. EGR1 (Early growth response protein 1) regulates transcription of [this gene product] [ENCODE, TransmiR; PMID 20811575]
4. EGR2 (E3 SUMO-protein ligase EGR2) represses transcription of [this gene product] [TransmiR; PMID 23602969]
5. FOXP3 (Forkhead box protein P3) represses transcription of [this gene product] [TransmiR; PMID 19098714]
6. LMO2 (Rhombotin-2) represses transcription of [this gene product] [TransmiR; PMID 17972953]
7. NAB2 (NGFI-A-binding protein 2) represses transcription of [this gene product] [TransmiR; PMID 23602969]
8. POU5F1 (POU domain, class 5, transcription factor 1) represses transcription of [this gene product] [TransmiR; PMID 23619912]
9. PPARG (Peroxisome proliferator-activated receptor gamma) induces transcription of [this gene product] [TransmiR; PMID 26721185]
10. SP1 (Transcription factor Sp1) induces transcription of [this gene product] [TransmiR; PMID 24332177]
11. SPI1 (Transcription factor PU.1) induces transcription of [this gene product] [ENCODE, TransmiR; PMID 27480083]
12. STAT6 (Signal transducer and activator of transcription 6) induces transcription of [this gene product] [TransmiR; PMID 26436920]
13. TP53 (Cellular tumor antigen p53) induces transcription of [this gene product] [TransmiR; PMID 25907832]

Target: hsa-miR-142-5p
Identifier: MIMAT0000433